Curated chemical-gene interactions, Comparative Toxicogenomics Database (part 5 of 14)
Organism: Mus musculus

- pregna-4,17-diene-3,16-dione inhibits the reaction [the compound results in decreased expression of CYP8B1 mRNA] (PMID 26040663)
- [Tetrachlorodibenzodioxin co-treated with the compound] results in decreased expression of CYSLTR2 mRNA (PMID 17942748)
- [Tetrachlorodibenzodioxin co-treated with the compound] results in increased expression of DAP mRNA (PMID 17942748)
- [Tetrachlorodibenzodioxin co-treated with the compound] results in increased expression of DAP3 mRNA (PMID 17942748)
- [Tetrachlorodibenzodioxin co-treated with the compound] results in increased expression of DARS1 mRNA (PMID 17942748)
- [Tetrachlorodibenzodioxin co-treated with the compound] results in increased expression of DAXX mRNA (PMID 17942748)
- [Tetrachlorodibenzodioxin co-treated with the compound] results in increased expression of DAZAP1 mRNA (PMID 17942748)
- [Tetrachlorodibenzodioxin co-treated with the compound] results in increased expression of DBI mRNA (PMID 17942748)
- [Tetrachlorodibenzodioxin co-treated with the compound] results in increased expression of DBIL5 mRNA (PMID 17942748)
- [Tetrachlorodibenzodioxin co-treated with the compound] results in increased expression of DBN1 mRNA (PMID 17942748)
- [Tetrachlorodibenzodioxin co-treated with the compound] results in increased expression of DBP mRNA (PMID 17942748)
- [Tetrachlorodibenzodioxin co-treated with the compound] results in increased expression of DCAF5 mRNA (PMID 17942748)
- [Tetrachlorodibenzodioxin co-treated with the compound] results in increased expression of DCAF8 mRNA (PMID 17942748)
- [Tetrachlorodibenzodioxin co-treated with the compound] results in increased expression of DCLK1 mRNA (PMID 17942748)
- [Tetrachlorodibenzodioxin co-treated with the compound] results in increased expression of DCLRE1A mRNA (PMID 17942748)
- [Tetrachlorodibenzodioxin co-treated with the compound] results in increased expression of DCPP1 mRNA (PMID 17942748)
- [Tetrachlorodibenzodioxin co-treated with the compound] results in increased expression of DCTN4 mRNA (PMID 17942748)
- [Tetrachlorodibenzodioxin co-treated with the compound] results in decreased expression of DCTN6 mRNA (PMID 17942748)
- [Streptozocin co-treated with the compound] results in increased expression of DDIT3 mRNA (PMID 29935216)
- [Streptozocin co-treated with the compound] results in increased expression of DDIT3 protein (PMID 29935216)
- [Tetrachlorodibenzodioxin co-treated with the compound] results in increased expression of DDIT3 mRNA (PMID 17942748)
- [Tetrachlorodibenzodioxin co-treated with the compound] results in increased expression of DDIT4 mRNA (PMID 17942748)
- [Tetrachlorodibenzodioxin co-treated with the compound] results in increased expression of DDOST mRNA (PMID 17942748)
- [Tetrachlorodibenzodioxin co-treated with the compound] results in increased expression of DDX1 mRNA (PMID 17942748)
- [Tetrachlorodibenzodioxin co-treated with the compound] results in increased expression of DDX20 mRNA (PMID 17942748)
- [Tetrachlorodibenzodioxin co-treated with the compound] results in increased expression of DDX24 mRNA (PMID 17942748)
- [Tetrachlorodibenzodioxin co-treated with the compound] results in increased expression of DDX25 mRNA (PMID 17942748)
- [Tetrachlorodibenzodioxin co-treated with the compound] results in increased expression of DDX39A mRNA (PMID 17942748)
- [Tetrachlorodibenzodioxin co-treated with the compound] results in increased expression of DDX39B mRNA (PMID 17942748)
- [Tetrachlorodibenzodioxin co-treated with the compound] results in increased expression of DDX3Y mRNA (PMID 17942748)
- [Tetrachlorodibenzodioxin co-treated with the compound] results in increased expression of DDX41 mRNA (PMID 17942748)
- [Tetrachlorodibenzodioxin co-treated with the compound] results in increased expression of DDX42 mRNA (PMID 17942748)
- [Tetrachlorodibenzodioxin co-treated with the compound] results in increased expression of DDX46 mRNA (PMID 17942748)
- [Tetrachlorodibenzodioxin co-treated with the compound] results in increased expression of DDX56 mRNA (PMID 17942748)
- [Tetrachlorodibenzodioxin co-treated with the compound] results in increased expression of DDX6 mRNA (PMID 17942748)
- [Tetrachlorodibenzodioxin co-treated with the compound] results in increased expression of DEFA23 mRNA (PMID 17942748)
- [Tetrachlorodibenzodioxin co-treated with the compound] results in increased expression of DEFA29 mRNA (PMID 17942748)
- [Tetrachlorodibenzodioxin co-treated with the compound] results in increased expression of DEGS1 mRNA (PMID 17942748)
- [Tetrachlorodibenzodioxin co-treated with the compound] results in increased expression of DEGS2 mRNA (PMID 17942748)
- [Tetrachlorodibenzodioxin co-treated with the compound] results in decreased expression of DEPTOR mRNA (PMID 17942748)
- [Tetrachlorodibenzodioxin co-treated with the compound] results in increased expression of DERL2 mRNA (PMID 17942748)
- [lard co-treated with Cholesterol co-treated with Sucrose co-treated with the compound] results in increased expression of DGAT1 mRNA (PMID 24440342)
- the compound promotes the reaction [[lard co-treated with Cholesterol co-treated with Sucrose] results in increased expression of DGAT2 mRNA] (PMID 24440342)
- [Tetrachlorodibenzodioxin co-treated with the compound] results in increased expression of DGCR6 mRNA (PMID 17942748)
- [Tetrachlorodibenzodioxin co-treated with the compound] results in increased expression of DGUOK mRNA (PMID 17942748)
- [Tetrachlorodibenzodioxin co-treated with the compound] results in increased expression of DHCR7 mRNA (PMID 17942748)
- [Tetrachlorodibenzodioxin co-treated with the compound] results in increased expression of DHDDS mRNA (PMID 17942748)
- [Tetrachlorodibenzodioxin co-treated with the compound] results in increased expression of DHFR mRNA (PMID 17942748)
- [Tetrachlorodibenzodioxin co-treated with the compound] results in decreased expression of DHODH mRNA (PMID 17942748)
- [Tetrachlorodibenzodioxin co-treated with the compound] results in increased expression of DHRS7 mRNA (PMID 17942748)
- [Tetrachlorodibenzodioxin co-treated with the compound] results in increased expression of DHX29 mRNA (PMID 17942748)
- [Tetrachlorodibenzodioxin co-treated with the compound] results in increased expression of DHX40 mRNA (PMID 17942748)
- [Tetrachlorodibenzodioxin co-treated with the compound] results in increased expression of DIAPH3 mRNA (PMID 17942748)
- [Tetrachlorodibenzodioxin co-treated with the compound] results in increased expression of DIO2 mRNA (PMID 17942748)
- [Tetrachlorodibenzodioxin co-treated with the compound] results in increased expression of DKK3 mRNA (PMID 17942748)
- [Tetrachlorodibenzodioxin co-treated with the compound] results in increased expression of DKKL1 mRNA (PMID 17942748)
- [Tetrachlorodibenzodioxin co-treated with the compound] results in decreased expression of DLAT mRNA (PMID 17942748)
- [Tetrachlorodibenzodioxin co-treated with the compound] results in increased expression of DLD mRNA (PMID 17942748)
- [Tetrachlorodibenzodioxin co-treated with the compound] results in increased expression of DLGAP2 mRNA (PMID 17942748)
- [Tetrachlorodibenzodioxin co-treated with the compound] results in increased expression of DLX5 mRNA (PMID 17942748)
- [Tetrachlorodibenzodioxin co-treated with the compound] results in increased expression of DMRTB1 mRNA (PMID 17942748)
- [Tetrachlorodibenzodioxin co-treated with the compound] results in increased expression of DMTN mRNA (PMID 17942748)
- [Ibuprofen co-treated with hydroxyibuprofen co-treated with Diclofenac co-treated with the compound] results in decreased expression of DNAAF2 mRNA (PMID 37844793)
- [Tetrachlorodibenzodioxin co-treated with the compound] results in increased expression of DNAI1 mRNA (PMID 17942748)
- [Tetrachlorodibenzodioxin co-treated with the compound] results in decreased expression of DNAJA3 mRNA (PMID 17942748)
- [Tetrachlorodibenzodioxin co-treated with the compound] results in increased expression of DNAJB1 mRNA (PMID 17942748)
- [Tetrachlorodibenzodioxin co-treated with the compound] results in increased expression of DNAJB4 mRNA (PMID 17942748)
- [Tetrachlorodibenzodioxin co-treated with the compound] results in decreased expression of DNAJB6 mRNA (PMID 17942748)
- [Tetrachlorodibenzodioxin co-treated with the compound] results in increased expression of DNAJC3 mRNA (PMID 17942748)
- [Tetrachlorodibenzodioxin co-treated with the compound] results in increased expression of DNAJC5B mRNA (PMID 17942748)
- [Tetrachlorodibenzodioxin co-treated with the compound] results in increased expression of DNASE1 mRNA (PMID 17942748)
- [Tetrachlorodibenzodioxin co-treated with the compound] results in increased expression of DNM1L mRNA (PMID 17942748)
- [Tetrachlorodibenzodioxin co-treated with the compound] results in increased expression of DNM2 mRNA (PMID 17942748)
- [Tetrachlorodibenzodioxin co-treated with the compound] results in increased expression of DNMT1 mRNA (PMID 17942748)
- [Tetrachlorodibenzodioxin co-treated with the compound] results in increased expression of DNMT3A mRNA (PMID 17942748)
- [Tetrachlorodibenzodioxin co-treated with the compound] results in increased expression of DNMT3L mRNA (PMID 17942748)
- [Tetrachlorodibenzodioxin co-treated with the compound] results in increased expression of DNTT mRNA (PMID 17942748)
- [Tetrachlorodibenzodioxin co-treated with the compound] results in increased expression of DOK1 mRNA (PMID 17942748)
- [Tetrachlorodibenzodioxin co-treated with the compound] results in increased expression of DOK2 mRNA (PMID 17942748)
- [Tetrachlorodibenzodioxin co-treated with the compound] results in increased expression of DOK3 mRNA (PMID 17942748)
- [Tetrachlorodibenzodioxin co-treated with the compound] results in increased expression of DOK4 mRNA (PMID 17942748)
- [Tetrachlorodibenzodioxin co-treated with the compound] results in increased expression of DP1 mRNA (PMID 17942748)
- [Tetrachlorodibenzodioxin co-treated with the compound] results in increased expression of DPAGT1 mRNA (PMID 17942748)
- [Tetrachlorodibenzodioxin co-treated with the compound] results in increased expression of DPF2 mRNA (PMID 17942748)
- [Tetrachlorodibenzodioxin co-treated with the compound] results in increased expression of DPF3 mRNA (PMID 17942748)
- [Tetrachlorodibenzodioxin co-treated with the compound] results in increased expression of DPP3 mRNA (PMID 17942748)
- [Tetrachlorodibenzodioxin co-treated with the compound] results in increased expression of DPP8 mRNA (PMID 17942748)
- [Tetrachlorodibenzodioxin co-treated with the compound] results in increased expression of DRG1 mRNA (PMID 17942748)
- [Tetrachlorodibenzodioxin co-treated with the compound] results in increased expression of DRG2 mRNA (PMID 17942748)
- [Tetrachlorodibenzodioxin co-treated with the compound] results in increased expression of DROSHA mRNA (PMID 17942748)
- [Tetrachlorodibenzodioxin co-treated with the compound] results in increased expression of DSC2 mRNA (PMID 17942748)
- [Tetrachlorodibenzodioxin co-treated with the compound] results in increased expression of DSTN mRNA (PMID 17942748)
- [Tetrachlorodibenzodioxin co-treated with the compound] results in increased expression of DTNB mRNA (PMID 17942748)
- [Tetrachlorodibenzodioxin co-treated with the compound] results in increased expression of DTR mRNA (PMID 17942748)
- [Tetrachlorodibenzodioxin co-treated with the compound] results in increased expression of DTX3 mRNA (PMID 17942748)
- [Tetrachlorodibenzodioxin co-treated with the compound] results in increased expression of DUSP10 mRNA (PMID 17942748)
- [Tetrachlorodibenzodioxin co-treated with the compound] results in increased expression of DUSP12 mRNA (PMID 17942748)
- [Tetrachlorodibenzodioxin co-treated with the compound] results in increased expression of DUSP13B mRNA (PMID 17942748)
- [Tetrachlorodibenzodioxin co-treated with the compound] results in increased expression of DUSP22 mRNA (PMID 17942748)
- [Tetrachlorodibenzodioxin co-treated with the compound] results in increased expression of DUSP8 mRNA (PMID 17942748)
- [Tetrachlorodibenzodioxin co-treated with the compound] results in increased expression of DUT mRNA (PMID 17942748)
- [Tetrachlorodibenzodioxin co-treated with the compound] results in increased expression of DVL2 mRNA (PMID 17942748)
- [Tetrachlorodibenzodioxin co-treated with the compound] results in increased expression of DYNC1LI1 mRNA (PMID 17942748)
- [Tetrachlorodibenzodioxin co-treated with the compound] results in increased expression of DYNLL1 mRNA (PMID 17942748)
- [Tetrachlorodibenzodioxin co-treated with the compound] results in increased expression of DYNLRB2 mRNA (PMID 17942748)
- [Tetrachlorodibenzodioxin co-treated with the compound] results in increased expression of E2F1 mRNA (PMID 17942748)
- [Tetrachlorodibenzodioxin co-treated with the compound] results in decreased expression of E2F6 mRNA (PMID 17942748)
- [Tetrachlorodibenzodioxin co-treated with the compound] results in decreased expression of E4F1 mRNA (PMID 17942748)
- [Tetrachlorodibenzodioxin co-treated with the compound] results in decreased expression of EBF1 mRNA (PMID 17942748)
- [Tetrachlorodibenzodioxin co-treated with the compound] results in increased expression of EBF4 mRNA (PMID 17942748)
- [Tetrachlorodibenzodioxin co-treated with the compound] results in increased expression of EBI3 mRNA (PMID 17942748)
- [Tetrachlorodibenzodioxin co-treated with the compound] results in increased expression of EBP mRNA (PMID 17942748)
- [Tetrachlorodibenzodioxin co-treated with the compound] results in increased expression of EBPL mRNA (PMID 17942748)
- [Tetrachlorodibenzodioxin co-treated with the compound] results in increased expression of ECEL1 mRNA (PMID 17942748)
- [Tetrachlorodibenzodioxin co-treated with the compound] results in decreased expression of ECHDC2 mRNA (PMID 17942748)
- [Tetrachlorodibenzodioxin co-treated with the compound] results in increased expression of ECHDC3 mRNA (PMID 17942748)
- [Tetrachlorodibenzodioxin co-treated with the compound] results in increased expression of ECI2 mRNA (PMID 17942748)
- [Tetrachlorodibenzodioxin co-treated with the compound] results in increased expression of EDEM1 mRNA (PMID 17942748)
- [Tetrachlorodibenzodioxin co-treated with the compound] results in increased expression of EDF1 mRNA (PMID 17942748)
- [Tetrachlorodibenzodioxin co-treated with the compound] results in decreased expression of EDN1 mRNA (PMID 17942748)
- [Ibuprofen co-treated with hydroxyibuprofen co-treated with Diclofenac co-treated with the compound] results in decreased expression of EDN2 mRNA (PMID 37844793)
- [Tetrachlorodibenzodioxin co-treated with the compound] results in increased expression of EED mRNA (PMID 17942748)
- [Tetrachlorodibenzodioxin co-treated with the compound] results in increased expression of EEF1G mRNA (PMID 17942748)
- [Tetrachlorodibenzodioxin co-treated with the compound] results in increased expression of EEF2 mRNA (PMID 17942748)
- [Tetrachlorodibenzodioxin co-treated with the compound] results in increased expression of EEF2K mRNA (PMID 17942748)
- [Ibuprofen co-treated with hydroxyibuprofen co-treated with Diclofenac co-treated with the compound] results in decreased expression of EFCAB1 mRNA (PMID 37844793)
- [Tetrachlorodibenzodioxin co-treated with the compound] results in increased expression of EFL1 mRNA (PMID 17942748)
- [Tetrachlorodibenzodioxin co-treated with the compound] results in decreased expression of EFNB3 mRNA (PMID 17942748)
- [Tetrachlorodibenzodioxin co-treated with the compound] results in increased expression of EGLN1 mRNA (PMID 17942748)
- [Tetrachlorodibenzodioxin co-treated with the compound] results in increased expression of EGLN2 mRNA (PMID 17942748)
- [Tetrachlorodibenzodioxin co-treated with the compound] results in increased expression of EGLN3 mRNA (PMID 17942748)
- Digoxin inhibits the reaction [the compound results in increased expression of EGR1 mRNA] (PMID 36329302)
- Digoxin inhibits the reaction [the compound results in increased expression of EGR1 protein] (PMID 36329302)
- [Ibuprofen co-treated with hydroxyibuprofen co-treated with Diclofenac co-treated with the compound] results in decreased expression of EGR1 mRNA (PMID 37844793)
- [Tetrachlorodibenzodioxin co-treated with the compound] results in increased expression of EHD1 mRNA (PMID 17942748)
- [Tetrachlorodibenzodioxin co-treated with the compound] results in increased expression of EHD3 mRNA (PMID 17942748)
- [Tetrachlorodibenzodioxin co-treated with the compound] results in increased expression of EHD4 mRNA (PMID 17942748)
- [Tetrachlorodibenzodioxin co-treated with the compound] results in increased expression of EHMT2 mRNA (PMID 17942748)
- [Tetrachlorodibenzodioxin co-treated with the compound] results in increased expression of EI24 mRNA (PMID 17942748)
- [Tetrachlorodibenzodioxin co-treated with the compound] results in increased expression of EIF1 mRNA (PMID 17942748)
- [Tetrachlorodibenzodioxin co-treated with the compound] results in increased expression of EIF1A mRNA (PMID 17942748)
- [Tetrachlorodibenzodioxin co-treated with the compound] results in increased expression of EIF2B4 mRNA (PMID 17942748)
- [Tetrachlorodibenzodioxin co-treated with the compound] results in increased expression of EIF2S1 mRNA (PMID 17942748)
- [Tetrachlorodibenzodioxin co-treated with the compound] results in increased expression of EIF2S2 mRNA (PMID 17942748)
- [Tetrachlorodibenzodioxin co-treated with the compound] results in increased expression of EIF3A mRNA (PMID 17942748)
- [Tetrachlorodibenzodioxin co-treated with the compound] results in increased expression of EIF3D mRNA (PMID 17942748)
- [Tetrachlorodibenzodioxin co-treated with the compound] results in increased expression of EIF3E mRNA (PMID 17942748)
- [Tetrachlorodibenzodioxin co-treated with the compound] results in increased expression of EIF3F mRNA (PMID 17942748)
- [Tetrachlorodibenzodioxin co-treated with the compound] results in increased expression of EIF3G mRNA (PMID 17942748)
- [Tetrachlorodibenzodioxin co-treated with the compound] results in increased expression of EIF3H mRNA (PMID 17942748)
- [Tetrachlorodibenzodioxin co-treated with the compound] results in increased expression of EIF3I mRNA (PMID 17942748)
- [Tetrachlorodibenzodioxin co-treated with the compound] results in increased expression of EIF3J mRNA (PMID 17942748)
- [Tetrachlorodibenzodioxin co-treated with the compound] results in increased expression of EIF3L mRNA (PMID 17942748)
- [Tetrachlorodibenzodioxin co-treated with the compound] results in increased expression of EIF4A3 mRNA (PMID 17942748)
- [Tetrachlorodibenzodioxin co-treated with the compound] results in increased expression of EIF4B mRNA (PMID 17942748)
- [Tetrachlorodibenzodioxin co-treated with the compound] results in increased expression of EIF4E mRNA (PMID 17942748)
- [Tetrachlorodibenzodioxin co-treated with the compound] results in increased expression of EIF5 mRNA (PMID 17942748)
- [Tetrachlorodibenzodioxin co-treated with the compound] results in increased expression of EIF6 mRNA (PMID 17942748)
- [Tetrachlorodibenzodioxin co-treated with the compound] results in increased expression of ELA3B mRNA (PMID 17942748)
- [Tetrachlorodibenzodioxin co-treated with the compound] results in increased expression of ELAC2 mRNA (PMID 17942748)
- [Tetrachlorodibenzodioxin co-treated with the compound] results in increased expression of ELAVL1 mRNA (PMID 17942748)
- the compound inhibits the reaction [IL1B protein results in increased expression of ELF3 mRNA] (PMID 12072388)
- [Tetrachlorodibenzodioxin co-treated with the compound] results in increased expression of ELF4 mRNA (PMID 17942748)
- [Tetrachlorodibenzodioxin co-treated with the compound] results in increased expression of ELK1 mRNA (PMID 17942748)
- [Tetrachlorodibenzodioxin co-treated with the compound] results in increased expression of ELK3 mRNA (PMID 17942748)
- [Tetrachlorodibenzodioxin co-treated with the compound] results in increased expression of ELOVL5 mRNA (PMID 17942748)
- [Tetrachlorodibenzodioxin co-treated with the compound] results in increased expression of ELOVL6 mRNA (PMID 17942748)
- [Tetrachlorodibenzodioxin co-treated with the compound] results in increased expression of ELP1 mRNA (PMID 17942748)
- [Tetrachlorodibenzodioxin co-treated with the compound] results in increased expression of EMID1 mRNA (PMID 17942748)
- [Tetrachlorodibenzodioxin co-treated with the compound] results in increased expression of EMILIN1 mRNA (PMID 17942748)
- [Tetrachlorodibenzodioxin co-treated with the compound] results in increased expression of EML2 mRNA (PMID 17942748)
- [Tetrachlorodibenzodioxin co-treated with the compound] results in increased expression of EMP2 mRNA (PMID 17942748)
- [Tetrachlorodibenzodioxin co-treated with the compound] results in increased expression of EMP3 mRNA (PMID 17942748)
- [Tetrachlorodibenzodioxin co-treated with the compound] results in increased expression of ENAH mRNA (PMID 17942748)
- [Tetrachlorodibenzodioxin co-treated with the compound] results in increased expression of ENDOG mRNA (PMID 17942748)
- [Tetrachlorodibenzodioxin co-treated with the compound] results in decreased expression of ENDOU mRNA (PMID 17942748)
- [Tetrachlorodibenzodioxin co-treated with the compound] results in increased expression of ENO2 mRNA (PMID 17942748)
- [Tetrachlorodibenzodioxin co-treated with the compound] results in increased expression of ENO3 mRNA (PMID 17942748)
- [Tetrachlorodibenzodioxin co-treated with the compound] results in decreased expression of ENPP2 mRNA (PMID 17942748)
- [Tetrachlorodibenzodioxin co-treated with the compound] results in increased expression of ENPP5 mRNA (PMID 17942748)
- [Tetrachlorodibenzodioxin co-treated with the compound] results in increased expression of ENPP6 mRNA (PMID 17942748)
- [Tetrachlorodibenzodioxin co-treated with the compound] results in increased expression of EP400 mRNA (PMID 17942748)
- [Tetrachlorodibenzodioxin co-treated with the compound] results in decreased expression of EPB41L2 mRNA (PMID 17942748)
- [Tetrachlorodibenzodioxin co-treated with the compound] results in increased expression of EPB41L4B mRNA (PMID 17942748)
- [Ibuprofen co-treated with hydroxyibuprofen co-treated with Diclofenac co-treated with the compound] results in increased expression of EPC2 mRNA (PMID 37844793)
- [Tetrachlorodibenzodioxin co-treated with the compound] results in increased expression of EPCAM mRNA (PMID 17942748)
- [Tetrachlorodibenzodioxin co-treated with the compound] results in increased expression of EPHA2 mRNA (PMID 17942748)
- [Tetrachlorodibenzodioxin co-treated with the compound] results in increased expression of EPHA4 mRNA (PMID 17942748)
- [Tetrachlorodibenzodioxin co-treated with the compound] results in decreased expression of EPHX1 mRNA (PMID 17942748)
- [Tetrachlorodibenzodioxin co-treated with the compound] results in increased expression of EPS8L3 mRNA (PMID 17942748)
- [Ibuprofen co-treated with hydroxyibuprofen co-treated with Diclofenac co-treated with the compound] results in increased expression of ERBB4 mRNA (PMID 37844793)
- [Tetrachlorodibenzodioxin co-treated with the compound] results in increased expression of ERCC1 mRNA (PMID 17942748)
- [Tetrachlorodibenzodioxin co-treated with the compound] results in increased expression of ERCC8 mRNA (PMID 17942748)
- [Tetrachlorodibenzodioxin co-treated with the compound] results in increased expression of ERH mRNA (PMID 17942748)
- [Tetrachlorodibenzodioxin co-treated with the compound] results in increased expression of ERI3 mRNA (PMID 17942748)
- [Tetrachlorodibenzodioxin co-treated with the compound] results in increased expression of ERLIN1 mRNA (PMID 17942748)
- [Tetrachlorodibenzodioxin co-treated with the compound] results in increased expression of ERLIN2 mRNA (PMID 17942748)
- [Tetrachlorodibenzodioxin co-treated with the compound] results in increased expression of ERP29 mRNA (PMID 17942748)
- [Tetrachlorodibenzodioxin co-treated with the compound] results in increased expression of ERP44 mRNA (PMID 17942748)
- [Tetrachlorodibenzodioxin co-treated with the compound] results in increased expression of ESAM mRNA (PMID 17942748)
- [Tetrachlorodibenzodioxin co-treated with the compound] results in increased expression of ESD mRNA (PMID 17942748)
- [Tetrachlorodibenzodioxin co-treated with the compound] results in increased expression of ESPL1 mRNA (PMID 17942748)
- ESR1 gene mutant form inhibits the reaction [the compound results in decreased expression of and results in decreased secretion of INS1 protein] (PMID 29112739)
- ESR1 gene mutant form inhibits the reaction [the compound results in decreased expression of NPY mRNA] (PMID 29112739)
- ESR1 gene mutant form inhibits the reaction [the compound results in decreased expression of TRPC5 mRNA] (PMID 29112739)
- ESR1 gene mutant form inhibits the reaction [the compound results in increased expression of GHSR mRNA] (PMID 29112739)
- ESR1 gene mutant form inhibits the reaction [the compound results in increased expression of INSR mRNA] (PMID 29112739)
- ESR1 gene mutant form inhibits the reaction [the compound results in increased expression of KCNQ2 mRNA] (PMID 29112739)
- ESR1 gene mutant form inhibits the reaction [the compound results in increased expression of KCNQ3 mRNA] (PMID 29112739)
- ESR1 gene mutant form inhibits the reaction [the compound results in increased expression of KCNQ5 mRNA] (PMID 29112739)
- ESR1 gene mutant form inhibits the reaction [the compound results in increased expression of LEPR mRNA] (PMID 29112739)
- ESR1 gene mutant form inhibits the reaction [the compound results in increased expression of NR0B2 mRNA] (PMID 29112739)
- ESR1 gene mutant form inhibits the reaction [the compound results in increased expression of PPARG mRNA] (PMID 29112739)
- ESR1 gene mutant form inhibits the reaction [the compound results in increased expression of TRPC5 mRNA] (PMID 29112739)
- ESR1 protein promotes the reaction [the compound results in decreased expression of SLC10A1 mRNA] (PMID 16606610)
- ESR1 protein promotes the reaction [the compound results in decreased expression of SLCO1A1 mRNA] (PMID 16606610)
- ESR1 protein promotes the reaction [the compound results in decreased expression of SLCO1B2 mRNA] (PMID 16606610)
- the compound binds to and results in increased activity of ESR1 protein (PMID 28973534)
- [the compound co-treated with ESR1 protein] inhibits the reaction [IL1B protein results in increased expression of NR0B2 mRNA] (PMID 12072388)
- [the compound co-treated with ESR1 protein] inhibits the reaction [IL1B protein results in increased expression of PLK3 mRNA] (PMID 12072388)
- the compound inhibits the reaction [Streptozocin results in decreased expression of ESR1 mRNA] (PMID 24781736)
- [Tetrachlorodibenzodioxin co-treated with the compound] results in increased expression of ESR1 mRNA (PMID 17942748)
- the compound inhibits the reaction [Streptozocin results in decreased expression of ESR2 mRNA] (PMID 24781736)
- [Tetrachlorodibenzodioxin co-treated with the compound] results in increased expression of ESR2 mRNA (PMID 17942748)
- [Tetrachlorodibenzodioxin co-treated with the compound] results in increased expression of ETFDH mRNA (PMID 17942748)
- [Tetrachlorodibenzodioxin co-treated with the compound] results in increased expression of EVC mRNA (PMID 17942748)
- [Tetrachlorodibenzodioxin co-treated with the compound] results in increased expression of EVI2A mRNA (PMID 17942748)
- [Tetrachlorodibenzodioxin co-treated with the compound] results in increased expression of EWSR1 mRNA (PMID 17942748)
- [Tetrachlorodibenzodioxin co-treated with the compound] results in increased expression of EXO70 mRNA (PMID 17942748)
- [Tetrachlorodibenzodioxin co-treated with the compound] results in increased expression of EXOG mRNA (PMID 17942748)
- [Tetrachlorodibenzodioxin co-treated with the compound] results in increased expression of EXOSC1 mRNA (PMID 17942748)
- [Tetrachlorodibenzodioxin co-treated with the compound] results in increased expression of EXOSC10 mRNA (PMID 17942748)
- [Tetrachlorodibenzodioxin co-treated with the compound] results in increased expression of EXOSC4 mRNA (PMID 17942748)
- [Tetrachlorodibenzodioxin co-treated with the compound] results in increased expression of EXOSC5 mRNA (PMID 17942748)
- [Tetrachlorodibenzodioxin co-treated with the compound] results in increased expression of EXT1 mRNA (PMID 17942748)
- [Tetrachlorodibenzodioxin co-treated with the compound] results in increased expression of EXT2 mRNA (PMID 17942748)
- [Tetrachlorodibenzodioxin co-treated with the compound] results in increased expression of EYA2 mRNA (PMID 17942748)
- [Tetrachlorodibenzodioxin co-treated with the compound] results in increased expression of EYA3 mRNA (PMID 17942748)
- [Tetrachlorodibenzodioxin co-treated with the compound] results in increased expression of EZH2 mRNA (PMID 17942748)
- [Tetrachlorodibenzodioxin co-treated with the compound] results in increased expression of F10 mRNA (PMID 17942748)
- [Tetrachlorodibenzodioxin co-treated with the compound] results in decreased expression of F2 mRNA (PMID 17942748)
- [Tetrachlorodibenzodioxin co-treated with the compound] results in increased expression of F8 mRNA (PMID 17942748)
- [Tetrachlorodibenzodioxin co-treated with the compound] results in increased expression of FAAH mRNA (PMID 17942748)
- [Tetrachlorodibenzodioxin co-treated with the compound] results in increased expression of FABP1 mRNA (PMID 17942748)
- [Ibuprofen co-treated with hydroxyibuprofen co-treated with Diclofenac co-treated with the compound] results in decreased expression of FABP3 mRNA (PMID 37844793)
- [Tetrachlorodibenzodioxin co-treated with the compound] results in increased expression of FABP3 mRNA (PMID 17942748)

Compound: Ethinyl Estradiol (MeSH D004997)
